Organism: Homo sapiens

Regulation collected from pathway and interaction resources:
- Signalling regulators without a cited paper, each activates [this gene product]: NR4A1, NR5A2 [Wang]
- NR4A1 (Nuclear receptor subfamily 4immunitygroup A member 1) induces transcription of [this gene product] [ExTRI, GEREDB, JASPAR, SIGNOR, TRRUST, DoRothEA confidence A; PMID 15208301, 15498889, 15615861, 15666793, 19022561, 20083153, 23874725]
- NR5A1 (Steroidogenic factor 1) induces transcription of [this gene product] [ARACNe-GTEx, ExTRI, IntAct, SIGNOR, TFactS, TRRD, TRRUST, DoRothEA confidence A; PMID 15615861, 15928316, 19022561, 22615892, 23874725]
- NR5A2 (Nuclear receptor subfamily 5 group A member 2) induces transcription of [this gene product] [ExTRI, SIGNOR, TRRUST, DoRothEA confidence D; PMID 14671206, 15928316, 19022561, 23874725]
- NR3C1 (Glucocorticoid receptor) induces transcription of [this gene product] [ExTRI, NTNU.Curated; PMID 12429139, 23831357]
- ENO1 (Alpha-enolase) induces transcription of [this gene product] [ExTRI, TRRUST; PMID 15642786]
- FOS (Protein c-Fos) induces transcription of [this gene product] [SIGNOR; PMID 19022561]
- HIF1A (Hypoxia-inducible factor 1-alpha) induces transcription of [this gene product] [Pavlidis2021; PMID 18930903]
- JUN (Transcription factor Jun) induces transcription of [this gene product] [SIGNOR; PMID 19022561]
- NR1H4 (Bile acid receptor) induces transcription of [this gene product] [ARACNe-GTEx, ExTRI, GEREDB, TRRUST, DoRothEA confidence D; PMID 19059462]
- SF1 (Splicing factor 1) induces transcription of [this gene product] [TRRUST; PMID 23874725]
- STAT6 (Signal transducer and activator of transcription 6) induces transcription of [this gene product] [ExTRI, SIGNOR, TRRUST, DoRothEA confidence D; PMID 15632317]
- YY1 (Transcriptional repressor protein YY1) induces transcription of [this gene product] [DoRothEA-A, ExTRI, HTRI, HTRIdb, NTNU.Curated, SIGNOR, TRRUST, DoRothEA confidence A; PMID 15291746]

Intercellular roles and location: intracellular, receptor, transmembrane, transmembrane predicted

Target: HSD3B2
Identifier: P26439
Protein name: 3 beta-hydroxysteroid dehydrogenase/Delta 5-->4-isomerase type 2